HSPA5 (Homo sapiens): relations recorded in PathBank
Pathway Commons derived these pairs by rule from the database's reactions. Any PMIDs belong to those reactions, and may not test the pair.

HSPA5 catalyses a step that follows the step catalysed by CHDH; CYP2D6.
HSPA5 catalyses a step that precedes the step catalysed by CHDH.